Late gestational intermittent hypoxia induces metabolic and epigenetic changes in male adult offspring mice
Late gestational intermittent hypoxia induces metabolic and epigenetic changes in male adult offspring mice. Abdelnaby Khalyfa, et al. J Physiol. 2017 Apr 15;595(8):2551-2568. PMC5390895, Figure 7

A, gene network corresponding to genes associated to DMRs exhibiting higher DNA methylation in the LG‐IH group compared with the LG‐RA group. Molecules associated with immune response are indicated by a purple shape. B, gene network corresponding to genes associated to DMRs exhibiting higher DNA methylation in the LG‐RA group compared with the LG‐IH group. Purple shapes indicate molecules associated with lipid metabolism. Networks were built using a bioinformatic tool (Ingenuity Pathway Analysis) based on databases relying on experimental evidence of gene functions. Canonical pathways (CP) related to those functions are indicated with labels.

Text mining of the figure suggests these Homo sapiens genes: MAPK6, SOX7, DSP, BCR, SEC14L2, TIFA, TXN2, CRTC2, ILK, SESN2, FGFRL1, FCGBP, PCSK2, RXFP4, RXFP1, GPRC6A, ADCY2, COL11A1, GAST, RGS2, MYBPC2, PRKD1, RPL10, RXRG, PPARA, ARFIP1, RPL24
